Regulon: AcnR regulon
Organism: Nocardia farcinica IFM 10152
Source: RegPrecise 3
Regulator type: Transcription factor
Regulation mode: repressor
Size: 3 genes in 2 operons
Method: comparative genomics reconstruction; positions are relative to the first gene's start codon
Biological process: Tricarboxylic acid cycle
Effector: Citrate
Regulator family: TetR
Regulator locus tag: nfa34840
Regulog: AcnR - Nocardiaceae

Regulated operons:
Operon icd
  Site: CAGTACGCTCGTCTTG at -144 (score 5.2)
  icd (nfa9230): Isocitrate dehydrogenase [NADP] (EC 1.1.1.42)
Operon acnA-acnR
  Site: CAGGACAAGCGTACTG at -129 (score 5.8)
  acnA (nfa34830): Aconitate hydratase (EC 4.2.1.3)
  acnR (nfa34840): Aconitase gene transcriptional regulator AcnR, TetR family
